Organism: Claviceps purpurea 20.1
Core enzymes: NRPS, PT (DMATS)

Genes, in cluster order
- tcpZ (CPUR_02671; CCE28980.1; 368 aa, +): transcription factor TcpZ
- tcpN (CPUR_02672; CCE28981.1; 281 aa, +): methyltransferase TcpN
- tcpJ (CPUR_02673; CCE28982.1; 425 aa, +): dipeptidase TcpJ
- tcpK (CPUR_02674; CCE28983.1; 242 aa, -): gamma-glutamyl cyclotransferase TcpK
- tcpA (CPUR_02675; CCE28984.1; 542 aa, +): major facilitator superfamily transporter TcpA
- tcpG (CPUR_02676; CCE28985.1; 249 aa, +): glutathione S-transferase TcpG
- tcpC (CPUR_02677; CCE28986.1; 505 aa, -): cytochrome P450 monooxygenase TcpC
- tcpD (CPUR_02678; CCE28987.1; 444 aa, -): DMATS-type prenyltransferase TcpD
- tcpG (CPUR_02679; CCE28988.1; 425 aa, +): aminotransferase TcpG
- tcpP (CPUR_02680; CCE28989.1; 2049 aa, -): nonribosomal peptide synthetase TcpP
- tcpT (CPUR_02681; CCE28990.1; 321 aa, -): thioredoxin reductase TcpT

References: PMID 27390873, doi:10.1371/journal.pone.0158945

The cluster makes thioclapurines (FunBGCs FBGC00395).